Organism: Metallosphaera sedula (strain ATCC 51363 / DSM 5348 / JCM 9185 / NBRC 15509 / TH2)

Sub-pathway: L-lysine from L-alpha-aminoadipate (Thermus route)
Step 2 of 5: [LysW]-aminoadipate/[LysW]-glutamate kinase, gene lysZ (Msed_0165), UniProt A4YD40, EC 2.7.2.17, 2.7.2.19
  [amino-group carrier protein]-C-terminal-N-(1,4-dicarboxybutan-1-yl)-L-glutamine + ATP = [amino-group carrier protein]-C-terminal-N-(1-carboxy-5-phosphooxy-5-oxopentan-1-yl)-L-glutamine + ADP [RHEA:41944]
  [amino-group carrier protein]-C-terminal-gamma-(L-glutamyl)-L-glutamate + ATP = [amino-group carrier protein]-C-terminal-gamma-(5-phospho-L-glutamyl)-L-glutamate + ADP [RHEA:52632]
  Location: Cytoplasm
  Evidence for the pathway: by sequence model

Pathway: L-lysine biosynthesis via AAA pathway (amino-acid biosynthesis) in Metallosphaera sedula (strain ATCC 51363 / DSM 5348 / JCM 9185 / NBRC 15509 / TH2).
